# GloR regulon

Organism: Thermotoga maritima MSB8
Source: RegPrecise 3
Regulator type: Transcription factor
Regulation mode: repressor
Size: 9 genes in 2 operons
Method: comparative genomics reconstruction; positions are relative to the first gene's start codon

Regulated operons:
Operon gloR
  Site: TACGCAAACGTTTGCTTA at -82 (score 6.4)
  gloR (TM0299): Predicted fucose-glucose oligosaccharide utilization regulator, LacI family
Operon gloE-gloF-gloG-gloK-gloL-cel74-fucA-fucI
  Site: TAAGCAAACGTTTGCGTA at -173 (score 6.4)
  gloE (TM0300): Putative fucose-glucose oligosaccharide ABC transport system, sugar-binding protein
  gloF (TM0301): Putative fucose-glucose oligosaccharide ABC transport system, permease protein 1
  gloG (TM0302): Putative fucose-glucose oligosaccharide ABC transport system, permease protein 2
  gloK (TM0303): Putative fucose-glucose oligosaccharide ABC transport system, ATP-binding protein 1
  gloL (TM0304): Putative fucose-glucose oligosaccharide ABC transport system, ATP-binding protein 2
  cel74 (TM0305): extracellular endo-1,4-glucanase
  fucA (TM0306): Alpha-L-fucosidase (EC 3.2.1.51)
  fucI (TM0307): Putative L-fucose isomerase

Biological process: Fucose-glucose oligosaccharide utilization
Regulator family: LacI
Regulator locus tag: TM0299
Regulog: GloR - Thermotogales
